Organism: Mus musculus
Source: miRTarBase
Content: experimentally tested microRNA to target interactions; genes are those of the organism named

Weak evidence from HITS-CLIP聽, PMID 24038734 (6):
Ang, Entpd4, Fbxo6, Mapk8ip2, Osbpl10, Tecpr2

microRNA: hsa-miR-143-5p
